Ifitm1
Organism: Mus musculus
Protein name: Interferon-induced transmembrane protein 1

Ligands in cell-cell communication lists:
1. C3 (Complement C3): listed by Baccin 2020, Cain 2020, OmniPath ligrecextra; secreted ligand; curators' verdict: irrelevant; PMID 32196115